A KEGG ortholog group

## Reactions catalysed
- Leukotriene A4 + Glutathione <=> Leukotriene C4 (R03059)

## Pathways
- Arachidonic acid metabolism (map00590)
- Metabolic pathways (map01100)

## Diseases
- Leukotriene C4 synthase deficiency (H02284)

## Functional classification
- Enzymes > 4. Lyases > 4.4  Carbon-sulfur lyases > 4.4.1  Carbon-sulfur lyases (only sub-subclass identified to date) > 4.4.1.20  this ortholog

This ortholog is leukotriene-C4 synthase.
KEGG ortholog K00807
Symbol: LTC4S
EC: 4.4.1.20

## Genes in model organisms
- Homo sapiens (human): LTC4S
- Mus musculus (house mouse): Ltc4s
- Rattus norvegicus (rat): Ltc4s
- Danio rerio (zebrafish): ltc4s

## Cross-references
- GO: 0004464

## References
- Penrose JF et al. Molecular cloning of the gene for human leukotriene C4 synthase. Organization, nucleotide sequence, and chromosomal localization to 5q35. J Biol Chem 271:11356-61 (1996) PMID:8626689
